The regulatory mechanism of biofilm formation in Pseudomonas spp
Research Progress Regarding Psychrotrophic Pseudomonas in Aquatic Products: Psychrophilic Characteristics, Spoilage Mechanisms, Detection Methods, and Control Strategies. Jingjing Wang, et al. Foods. 2025 Feb;14(3). PMC11817643, F3

(A) The regulatory mechanism of biofilm formation in Pseudomonas spp. is composed of three pathways, namely, the C-di-GMP regulatory pathway, the quorum sensing system, and the TCS. (B) Four stages of the biofilm formation process. GTP: DGCs: diguanylate cyclase, C-di-GMP: cyclic di-guanosine monophosphate, PDE: phosphodiesterases, LapD: receptor protein, LapA: adhesion protein, AHLs: N-acyl-homoserine lactones, EPs: extracellular polymers
